Pth2 (MGI:MGI:2152297)
Organism: Mus musculus
Type: Gene Ontology causal activity model

Annotated activities:
- Pth2 acts causally upstream of or within cAMP biosynthetic process [author statement supported by traceable reference: PMID 11818570]
- Pth2 has signaling receptor binding [author statement supported by traceable reference: PMID 11818570]